Reaction: CO2 (MNXM13) + S-(+)-3,6,8-trimethylallantoin (MNXM6778) = 3,6,8-trimethyl-2-oxo-4-hydroxy-4-carboxy-5-ureidoimidazoline (MNXM147375) + H(+) (MNXM1)
Mass and charge balanced.
Compounds:
- CO2 (MNXM13; chebi:16526), CO2, charge 0, SMILES O=C=O
- S-(+)-3,6,8-trimethylallantoin (MNXM6778; metacycM:CPD-16699), C7H12N4O3, charge 0, SMILES CNC(=O)N(C)[C@@H]1NC(=O)N(C)C1=O
- 3,6,8-trimethyl-2-oxo-4-hydroxy-4-carboxy-5-ureidoimidazoline (MNXM147375; metacycM:CPD-16698), C8H11N4O5, charge -1, SMILES CNC(=O)N(C)C1=NC(=O)N(C)C1(O)C(=O)[O-]
- H(+) (MNXM1; mnx:PROTON), H, charge 1, SMILES [H+]

The same reaction in each source database:
- MetaCyc: 3,6,8-trimethyl-2-oxo-4-hydroxy-4-carboxy-5-ureidoimidazoline + H+ => S-(+)-3,6,8-trimethylallantoin + CO2
- MetaCyc: 3,6,8-trimethyl-2-oxo-4-hydroxy-4-carboxy-5-ureidoimidazoline + H+ => 3,6,8-trimethylallantoin + CO2
- ModelSEED: H+ + 3,6,8-trimethyl-2-oxo-4-hydroxy-4-carboxy-5-ureidoimidazoline = CO2 + S-(+)-3,6,8-trimethylallantoin
- ModelSEED: H+ + 3,6,8-trimethyl-2-oxo-4-hydroxy-4-carboxy-5-ureidoimidazoline = CO2 + 3,6,8-Trimethylallantoin

Names: 3,6,8-trimethyl-2-oxo-4-hydroxy-4-carboxy-5-ureidoimidazoline decarboxylase
EC numbers: 4.1.1
Source identifiers: MetaCyc RXN-15456, MetaCyc RXN-15457, ModelSEED rxn42913, ModelSEED rxn45249
MetaNetX MNXR119375
